RORA: pathway-derived functional interactions
Reactome functional interaction network. Organism: Homo sapiens.

- RORA acts on and is inhibited (-) by [activation, inhibition, same complex, shared input] NCOR1.
- RORA acts on and is inhibited (-) by [activation, inhibition] HDAC3, NR1D1.
- RORA is acted on by [catalysis] PIAS2, PIAS3, PIAS4.
- RORA is functionally linked, without direction, to [same complex, same reaction, shared input] MED1.
- RORA is functionally linked, without direction, to [same complex, shared input] EP300, NCOR2, NRIP1, PPARGC1A.
- RORA is functionally linked, without direction, to [same reaction] BMAL1, CARM1, CHD9, CLOCK, CREBBP, HELZ2, NCOA1, NCOA2, NCOA6, NPAS2, PPARA, RAI1, RXRA, SIRT1, SMARCD3, TBL1X, TBL1XR1, TGS1.
- RORA is functionally linked, without direction, to [shared input] SUMO1, SUMO2, UBE2I.